MNXR96631: Ceramide 1 C26 endoplasmic reticular transport

Reaction: Ceramide 1 Sphinganinen C260 [side 1] = Ceramide 1 Sphinganinen C260 [side 2]
Mass and charge balanced. Transport between compartments.
Compounds:
- Ceramide 1 Sphinganinen C260 (MNXM2987; biggM:cer1_26)

The same reaction in each source database:
- BiGG CER1_26ter (Ceramide 1 C26 endoplasmic reticular transport): Ceramide 1  Sphinganinen C260  C44H89NO3 [endoplasmic reticulum] = Ceramide 1  Sphinganinen C260  C44H89NO3 [cytosol]
